2-exo-hydroxy-1,8-cineole (cpd24193) in ModelSEED biochemistry

formula C10H18O2, charge 0, mass 170.0; SMILES CC1(C)O[C@]2(C)CC[C@H]1C[C@@H]2O; InChIKey YVCUGZBVCHODNB-OYNCUSHFSA-N

Synonyms: (1R,4S,6S)-1,3,3-trimethyl-2-oxabicyclo[2.2.2]octan-6-ol; 6-endo-hydroxycineole

MetaCyc CPD-14130; ChEBI 16271

Formed in:
- NADPH + O2 + H+ + 1,8-Cineol => H2O + NADP + 2-exo-hydroxy-1,8-cineole (rxn23407, EC 1.14.13.-)
- O2 + 1,8-Cineol + Reduced flavin <=> H2O + H+ + Flavin + 2-exo-hydroxy-1,8-cineole (rxn42354, EC 1.14.14.56)
- O2 + 1,8-Cineol + reduced [NADPH--hemoprotein reductase] <=> H2O + H+ + 2-exo-hydroxy-1,8-cineole + oxidized [NADPH--hemoprotein reductase] (rxn50109)
Consumed in:
- NAD + 2-exo-hydroxy-1,8-cineole <=> NADH + H+ + 6-Oxocineole (rxn48707)